A compound

Properties
  Formula: C12Cl8O2
  Exact mass: 455.7407
  Mol weight: 459.74

Pathways
  Dioxin degradation (map00621)

Classification
  Endocrine disrupting compounds > Dioxins and dioxin-like compounds > PCDDs

This compound is 1,2,3,4,6,7,8,9-Octachlorodibenzo-p-dioxin.
KEGG compound C18180
Also called: Octachlorodibenzo-p-dioxin; OCDD; PCDD 75

Cross-references
  CAS: 3268-87-9
  PubChem: 96024396
  ChEBI: 81566
  NIKKAJI: J34.850C
